N4BP1
Organism: Homo sapiens
Identifier: O75113
Protein name: NEDD4-binding protein 1

Regulation collected from pathway and interaction resources:
- ATM (Serine-protein kinase ATM) acts on N4BP1 [SPIKE; PMID 17525332]
- NEDD4 (E3 ubiquitin-protein ligase NEDD4) activates N4BP1 [SIGNOR; PMID 17114934]
- AR (Androgen receptor) regulates transcription of N4BP1 [HTRIdb; PMID 20610535]
- FOXP3 (Forkhead box protein P3) regulates transcription of N4BP1 [HTRIdb; PMID 20554955]
- HIF1A (Hypoxia-inducible factor 1-alpha) regulates transcription of N4BP1 [HTRIdb; PMID 19828020]
- hsa-miR-151a-5p targets the mRNA of N4BP1 [miRTarBase; PMID 20445018, 22928040]
- hsa-miR-28-5p targets the mRNA of N4BP1 [miRTarBase; PMID 20445018]
- hsa-miR-708* targets the mRNA of N4BP1 [miRTarBase; PMID 20445018]
- Binding partners, no direction known: UBC [HINT, InnateDB; PMID 19285159, 28190767, 30659753, 31319543, 38697117]

Intercellular roles and location: intracellular